Organism: Shewanella sp. (strain MR-4)

Sub-pathway: D-glyceraldehyde 3-phosphate and acetaldehyde from 2-deoxy-alpha-D-ribose 1-phosphate
Step 1 of 2: Phosphopentomutase, gene deoB (Shewmr4_1039), UniProt Q0HLE8, EC 5.4.2.7
  2-deoxy-alpha-D-ribose 1-phosphate = 2-deoxy-D-ribose 5-phosphate [RHEA:27658]
  alpha-D-ribose 1-phosphate = D-ribose 5-phosphate [RHEA:18793]
  Cofactors: Mn(2+)
  Location: Cytoplasm
  Evidence for the pathway: by sequence model
Step 2 of 2: Deoxyribose-phosphate aldolase, gene deoC (Shewmr4_1037), UniProt Q0HLF0, EC 4.1.2.4
  2-deoxy-D-ribose 5-phosphate = D-glyceraldehyde 3-phosphate + acetaldehyde [RHEA:12821]
  Location: Cytoplasm
  Function: Catalyzes a reversible aldol reaction between acetaldehyde and D-glyceraldehyde 3-phosphate to generate 2-deoxy-D-ribose 5-phosphate.
  Evidence for the pathway: by sequence model

Pathway: 2-deoxy-D-ribose 1-phosphate degradation (carbohydrate degradation) in Shewanella sp. (strain MR-4).
